simiaowan
Rattus norvegicus, Comparative Toxicogenomics Database, MeSH C000590843

Interactions in context:
- simiaowan promotes the reaction [Uric Acid results in increased expression of ARG1 protein] (PMID 33894285)
- [simiaowan co-treated with Uric Acid] results in increased expression of IL10 protein (PMID 33894285)
- simiaowan inhibits the reaction [Uric Acid results in increased expression of IL1B protein] (PMID 33894285)
- simiaowan promotes the reaction [Uric Acid results in increased phosphorylation of JAK2 protein] (PMID 33894285)
- simiaowan inhibits the reaction [Uric Acid results in decreased expression of NFKBIA protein] (PMID 33894285)
- simiaowan inhibits the reaction [Uric Acid results in increased expression of NOS2 protein] (PMID 33894285)
- simiaowan inhibits the reaction [Uric Acid results in increased phosphorylation of RELA protein] (PMID 33894285)
- simiaowan promotes the reaction [Uric Acid results in increased phosphorylation of STAT3 protein] (PMID 33894285)

Effects on cell and tissue processes:
- simiaowan inhibits the reaction [Uric Acid results in increased leukocyte migration involved in inflammatory response], in Ankle Joint (PMID 33894285)
- simiaowan inhibits the reaction [Uric Acid affects walking behavior], in Ankle Joint (PMID 33894285)
